# Spastin (gene SPAST, UniProt Q9UBP0, HMDBP11962, locus 2p24-p21); also called Spastic paraplegia 4 protein

Organism: Homo sapiens
EC: 5.6.1.1
Specific function: ATP-dependent microtubule severing protein. Microtubule severing may promote reorganization of cellular microtubule arrays and the release of microtubules from the centrosome following nucleation. Required for membrane traffic from the endoplasmic reticulum (ER) to the Golgi and for completion of the abscission stage of cytokinesis. May also play a role in axon growth and the formation of axonal branches.

## Associated metabolites
Adenosine triphosphate; Water; ADP; Phosphate

## Gene Ontology
Biological process: cell cycle; microtubule bundle formation; nervous system development; microtubule severing; protein homooligomerization; protein hexamerization; cell death; cell differentiation; cytokinesis, completion of separation; ER to Golgi vesicle-mediated transport
Cellular component: microtubule organizing center; microtubule; endosome; integral to membrane; endoplasmic reticulum; nucleus; perinuclear region of cytoplasm; cytoplasmic vesicle; spindle
Molecular function: microtubule-severing ATPase activity; ATP binding; microtubule binding